Moore2023 - Gloeocapsopsis dulcis model  (BioModels MODEL2303050001): Phenylalanine metabolism
Organism: Gloeocapsopsis dulcis
4 reactions.
The model assigns no subsystems; reactions are grouped by the KEGG pathway of their KEGG reaction, so a group may be only a fragment of its pathway.

reaction | equation | compartment | EC | gene rule | PMID
rxn00171_c0: acetaldehyde:NAD+ oxidoreductase (CoA-acetylating) | NAD + CoA + Acetaldehyde ⇌ NADH + Acetyl-CoA + H+ | cytosol | 1.2.1.10 | - | -
rxn00493_c0: L-Phenylalanine:2-oxoglutarate aminotransferase | 2-Oxoglutarate + L-Phenylalanine ⇌ L-Glutamate + Phenylpyruvate | cytosol | 2.6.1.58, 2.6.1.5, 2.6.1.9, 2.6.1.1, 2.6.1.57 | - | -
rxn00999_c0: Phenylpyruvate:oxygen oxidoreductase (hydroxylating,decarboxylating) | O2 + Phenylpyruvate → CO2 + 2-Hydroxyphenylacetate | cytosol | 1.13.11.27 | - | -
rxn04750_c0: (S)-3-hydroxyacyl-CoA:NAD+ oxidoreductase | NAD + 4 H+ + (3S)-3-Hydroxyadipyl-CoA ⇌ NADH + 3-Oxoadipyl-CoA | cytosol | 1.1.1.157, 1.1.1.35 | - | -